Possible Homo sapiens genes, matched automatically to the figure's text: LCN2, RYR2, ANK2, TNFRSF19, HLA-DRA, LY96, HLA-DMB, HLA-DMA, HLA-DOA, SERPINB7, CRADD, MAP3K7, KYNU, NFKBIZ

Paper: PMC3759173
Pathway figure: Microarray Analysis in a Cell Death Resistant Glioma Cell Line to Identify Signaling Pathways and Novel Genes Controlling Resistance and Malignancy
